Automatic matches of the figure's words to Homo sapiens gene names (unchecked): LATS2, YAP1, ZEB1

Caption: The role of H. pylori in Hippo pathway remodeling. CagA-positive H. pylori infection activates YAP1 and TAZ. CagA promoted the nuclear YAP1 and TAZ levels inside gastric mucosa from gastritis, and intestinal metaplasia, to GC. The Hippo signature genes, such as CTGF, Cyr61, IL-1β (Interleukin-1β), LATS2, etc., are upregulated following H. pylori infection. Moreover, TAZ participates in H. pylori-driven EMT and gastric carcinogenesis. In the gastric mucosa of H. pylori-associated GC mouse models and patients, nuclear TAZ accumulation activated ZEB1 expression, potentiating the EMT and stemness.
Paper: Targeting the Hippo Pathway in Gastric Cancer and Other Malignancies in the Digestive System: From Bench to Bedside. Xiaoli Liu, et al. Biomedicines. 2022 Oct;10(10):2512. PMC9599207, F2
Pathway figure: Targeting the Hippo Pathway in Gastric Cancer and Other Malignancies in the Digestive System: From Bench to Bedside
